Cd2ap, Cblc mouse PMID:18753381
GO-CAM causal activity model. Organism: Mus musculus.

Activities:
1. protein binding, enabled by Cd2ap [PMID 18753381]
   occurs in: neuron [PMID 18753381]
2. protein binding, enabled by Cblc [PMID 18753381]
   occurs in: neuron [PMID 18753381]
3. protein binding, enabled by Ret [PMID 18753381]
   occurs in: neuron [PMID 18753381]
4. activity of Cd2ap [PMID 18753381]
   is causally upstream of or within response to glial cell derived neurotrophic factor [PMID 18753381]
5. activity of Cblc [PMID 18753381]
   is causally upstream of or within response to glial cell derived neurotrophic factor [PMID 18753381]
6. activity of Cd2ap [PMID 18753381]
   is causally upstream of or within protein catabolic process [PMID 18753381]
7. activity of Cblc [PMID 18753381]
   is causally upstream of or within protein catabolic process [PMID 18753381]
8. activity of Cd2ap [PMID 18753381]
   is causally upstream of or within negative regulation of neuron apoptotic process [PMID 18753381]
9. activity of Cblc [PMID 18753381]
   is causally upstream of or within negative regulation of neuron apoptotic process [PMID 18753381]
10. activity of Cblc [PMID 18753381]
   is causally upstream of or within protein stabilization [PMID 18753381]

Gene products: Cblc, Cd2ap, Ret